Reaction: beta-D-glucose (MNXM1364060) + (20S)-ginsenoside Rd (MNXM726320) = (20S)-ginsenoside Rb1 (MNXM726318) + H2O (WATER)
Mass and charge balanced.
Compounds:
- beta-D-glucose (MNXM1364060; chebi:15903), C6H12O6, charge 0, SMILES OC[C@H]1O[C@@H](O)[C@H](O)[C@@H](O)[C@@H]1O
- (20S)-ginsenoside Rd (MNXM726320; chebi:67988), C48H82O18, charge 0, SMILES CC(C)=CCC[C@](C)(O[C@@H]1O[C@H](CO)[C@@H](O)[C@H](O)[C@H]1O)[C@H]1CC[C@]2(C)[C@@H]1[C@H](O)C[C@@H]1[C@@]3(C)CC[C@H](O[C@@H]4O[C@H](CO)[C@@H](O)[C@H](O)[C@H]4O[C@@H]4O[C@H](CO)[C@@H](O)[C@H](O)[C@H]4O)C(C)(C)[C@@H]3CC[C@]12C
- (20S)-ginsenoside Rb1 (MNXM726318; chebi:67989), C54H92O23, charge 0, SMILES CC(C)=CCC[C@](C)(O[C@@H]1O[C@H](CO[C@@H]2O[C@H](CO)[C@@H](O)[C@H](O)[C@H]2O)[C@@H](O)[C@H](O)[C@H]1O)[C@H]1CC[C@]2(C)[C@@H]1[C@H](O)C[C@@H]1[C@@]3(C)CC[C@H](O[C@@H]4O[C@H](CO)[C@@H](O)[C@H](O)[C@H]4O[C@@H]4O[C@H](CO)[C@@H](O)[C@H](O)[C@H]4O)C(C)(C)[C@@H]3CC[C@]12C
- H2O (WATER; mnx:WATER), H2O, charge 0, SMILES [H]O[H]

The same reaction in each source database:
- ModelSEED: H2O + ginsenoside Rb1 = beta-D-Glucose + ginsenoside Rd

Names: RXN-11132.c
EC numbers: 2.3.1.-
Source identifiers: ModelSEED rxn21423
MetaNetX MNXR175929
